Schematic model illustrating the double agent role discovered for the enzyme RNR
Nuclear RNR-α Antagonizes Cell Proliferation by Directly Inhibiting ZRANB3. Yuan Fu, et al. Nat Chem Biol. 2018 Oct;14(10):943-954. PMC6171530, Figure 6

Top panel: canonical reductase capability of RNR-α promotes high-fidelity DNA-replication. Active reductase requires minimally a heterodimeric quaternary state as shown. Currently the preponderance of data indicate that ATP-induced active hexamers also form,. Lower panel: This work uncovers a novel oligomerization-dependent reductase-activity-independent moonlighting function of RNR-α. This function—negative-regulation of DNA-replication—uniquely proceeds via nuclear-RNR-α translocation allowing direct binding to ZRANB3. Also see Indicated nucleotides are capable of converting lower-order RNR-α species into conformationally-distinct α6RD hexamers. Also see Only a fraction of α6RD—likely those that selectively interact with importin-α1—translocates into the nucleus. IRBIT is a negative regulator of this nuclear translocation. This novel signaling pathway occurs in diverse mammalian cells not exposed to DNA-damage inducers. PCNA antagonizes this interaction. The ZRANB3–RNR-α direct interaction in the nucleus provides the molecular basis of the long-elusive, stage-specific tumor-suppressor role of RNR-α.

Text mining of the figure suggests these Mus musculus genes: Zranb3, Pcna, di, cla
